Organism: Roseiflexus sp. RS-1
Source: RegPrecise 3
Regulator type: Transcription factor
Regulation mode: repressor
Size: 1 genes in 1 operons
Method: comparative genomics reconstruction; positions are relative to the first gene's start codon

Regulated operons:
Operon nrdJ
  Site: GCGCTATATTTAGGAA at -213 (score 4.4)
  nrdJ (RoseRS_4577): Ribonucleotide reductase of class II (coenzyme B12-dependent) (EC 1.17.4.1)

Regulon: NrdR regulon
Biological process: Deoxyribonucleotide biosynthesis
Effector: Deoxyribonucleotides
Regulator family: NrdR
Regulator locus tag: RoseRS_0989
Regulog: NrdR - Chloroflexia
